GDP-6-deoxy-4-keto-D-arabino-heptose (cpd31797) in ModelSEED biochemistry

formula C17H23N5O16P2, charge -2, mass 615.34; SMILES Nc1nc2c(ncn2[C@@H]2O[C@H](COP(=O)([O-])OP(=O)([O-])O[C@H]3O[C@H](CCO)C(=O)[C@@H](O)[C@@H]3O)[C@@H](O)[C@H]2O)c(=O)[nH]1; InChIKey VJISMLBWSLYDHF-IFSLAEIVSA-L

MetaCyc CPD-17407

Formed in:
- GDP-4-oxo,6-deoxy-D-lyxo-heptose <=> GDP-6-deoxy-4-keto-D-arabino-heptose (rxn44393)
Consumed in:
- NADPH + H+ + GDP-6-deoxy-4-keto-D-arabino-heptose <=> NADP + GDP-6-deoxy-D-altro-heptose (rxn42015)
- GDP-6-deoxy-4-keto-D-arabino-heptose <=> GDP-6-deoxy-4-keto-L-xylo-heptose (rxn42222)